Automatic matches of the figure's words to Mus musculus gene names (unchecked): 1T, Sgk1, Mir1983

Caption: A schematic figure outlining the miR signaling pathways established by aldosterone stimulation through the MR. Red lines represent repression and green arrows stimulation of expression. It is likely that several of the miRs induced by aldosterone, feedback to negatively regulate parts of the RAAS signaling pathway (long feedback loop). There is evidence for localized feedback with miR-466 repressing the expression of MR and SGK1 in the same cells that are stimulated by aldosterone (short feedback loop). The miRs and targets depicted in this figure are discussed in the text.
Paper: Non-coding RNAs and the mineralocorticoid receptor in the kidney. Michael B. Butterworth. Mol Cell Endocrinol. ;521:111115-111115. PMC7796954, F1
Pathway figure: Non-coding RNAs and the mineralocorticoid receptor in the kidney
